TMEM156 (Homo sapiens): relations recorded in Comparative Toxicogenomics Database

TMEM156 is affected by 2,3,7,8-tetrachlorodibenzodioxine [PMID 20106945, 21632981, 26159488, 29704546]; 2-palmitoylglycerol [PMID 37199045]; 4,4'-sulfonyldiphenol [PMID 31601247]; BKM120 [PMID 36139627]; CH-223191 [PMID 29704546]; Copper [PMID 20971185]; Didecyldimethylammonium [PMID 32763356]; N(alpha)-methyl-L-tryptophan [PMID 31054353]; O-methyleugenol [PMID 32234424]; Resveratrol [PMID 23557933]; S-(1,2-dichlorovinyl)-L-cysteine [PMID 35811015]; aflatoxin B1 [PMID 30157460, 32234424]; all-trans-retinoic acid [PMID 33167477]; benzo[a]pyrene [PMID 22178795, 30157460, 32234424]; calcitriol [PMID 16002434]; crocidolite asbestos [PMID 18687144]; cyclosporin A [PMID 27989131]; disodium selenite [PMID 24383545]; ethyl methanesulfonate [PMID 23649840]; fulvestrant [PMID 31601247]; lipopolysaccharide [PMID 35811015]; methyl methanesulfonate [PMID 23649840]; methylisothiazolinone [PMID 31629900]; methylparaben [PMID 31745603]; perfluorononanoic acid [PMID 32588087].
TMEM156 is affected by potassium chromate [PMID 22714537]; quercetin [PMID 21632981]; silicon dioxide [PMID 25351596, 25895662]; sodium arsenite [PMID 34032870]; sotorasib [PMID 36139627]; sulforaphane [PMID 31838189]; temozolomide [PMID 31758290]; trametinib [PMID 36139627]; valproic acid [PMID 29154799].